Enzyme: D-erythronate 4-kinase
EC 2.7.1.220
Class: Transferases > Transferring phosphorus-containing groups > Phosphotransferases with an alcohol group as acceptor
Systematic name: ATP:D-erythronate 4-phosphotransferase
Also called: denK (gene name)

## Reaction
- ATP + D-erythronate = ADP + 4-phospho-D-erythronate

## Reactions in KEGG
- ATP + D-Erythronate <=> ADP + 4-Phospho-D-erythronate (R11803)

## Substrates
- ATP; D-erythronate

## Products
- ADP; 4-phospho-D-erythronate

## Comment
- The enzyme, characterized from bacteria, is involved in a pathway for D-erythronate catabolism.

## Orthologs
- D-threonate/D-erythronate kinase (dtnK, denK, K22129)

## History
- EC 2.7.1.220 created 2017

## References
- Zhang X et al. Assignment of function to a domain of unknown function: DUF1537 is a new kinase family in catabolic pathways for acid sugars. Proc Natl Acad Sci U S A 113:E4161-9 (2016) PMID:27402745
